Putative streptomycin-6-phosphate phosphatase (strK, UniProt B1W385)

Organism: not recorded

Reactions catalysed:
Streptomycin 6-phosphate + Water <=> Streptomycin + Phosphate